DCC1 (SGD:S000000521)
GO-CAM causal activity model. Organism: Saccharomyces cerevisiae S288C.

Annotated activities:
- DCC1 has no recorded molecular function [no data found: GO_REF:0000015]
- DCC1 acts in mitotic sister chromatid cohesion [genetic interaction: PMID 17483413]
- DCC1 acts in maintenance of DNA trinucleotide repeats [mutant phenotype: PMID 21347277]
Other statements:
- DCC1 (part of Ctf18 RFC-like complex) [physical interaction: PMID 11389843]